Kinetic measurements of one enzymatic reaction
Thermobaculum terrenum: laccase (EC 1.10.3.2), Tter_0532 (D1CEU4).
  forward direction; cofactor Cu2+; rate law Michaelis-Menten; recombinant; pH 4.5, 70 °C; kcat 0.295 ± 0.008 s^-1, concentration(1,8-Diaminonaphthalene) 0 to 0.0005 M, Km(1,8-Diaminonaphthalene) 0.000159 ± 1.1e-05 M, kcat/Km(1,8-Diaminonaphthalene) 1900 ± 180 M^-1 s^-1

Reaction: O2 + 1,8-Diaminonaphthalene <-> 2 H2O + Oxidized donor (SABIO-RK)